Reaction: O2 + 2 L-Adrenaline <-> 2 H2O + 2 L-Adrenalinequinone (SABIO-RK)

Bos taurus: monophenol monooxygenase (EC 1.14.18.1), TYR (Q8MIU0). Source: Catecholase activity associated with copper-S100B (PMID 12693934).
  - O2 + L-Adrenaline => H2O + L-Adrenalinequinone; cofactor Cu2+; rate law Michaelis-Menten; pH 7.2, 20 °C; Km(L-Adrenaline) 0.000264 M, kcat/Km(L-Adrenaline) 113 M^-1 s^-1, kcat 0.0299 s^-1, concentration(unknown compound) 5e-08 M
Saccharomyces cerevisiae: monophenol monooxygenase (EC 1.14.18.1), FET3 (P38993). Source: Purification and characterization of Fet3 protein, a yeast homologue of ceruloplasmin (PMID 9162052).
  - L-Adrenaline + O2 => Unknown + H2O; pH 5, 22 °C; Km(L-Adrenaline) 0.0058 M